# multidrug/microcin transport system ATP-binding/permease protein
KEGG ortholog K06159
Symbol: yojI

## Pathways
ABC transporters (map02010)

## Functional classification
KEGG Orthology (KO) > Brite Hierarchies > Protein families: signaling and cellular processes > Transporters
Transporters > ABC transporters, eukaryotic type > Other subfamilies > Other ABC transporters

## Genes in model organisms
Escherichia coli K-12 MG1655: yojI

## Cross-references
COG: COG4615
TC: 3.A.1.113.3

## References
Delgado MA et al. YojI of Escherichia coli functions as a microcin J25 efflux pump. J Bacteriol 187:3465-70 (2005) doi:10.1128/JB.187.10.3465-3470.2005
Upadhyay HC et al. Phytol derivatives as drug resistance reversal agents. ChemMedChem 9:1860-8 (2014) doi:10.1002/cmdc.201402027
